Reaction pattern (SMIRKS) and its reactant and product patterns
[#6:4]=[#6:3]-[#6@:2]([H])(-[#8:10]([H]))[C@:1]([#8:11]([H]))([#6:6]:[#6:5])[#6](-[#8-])=O>>[#8:11]([H])-[#6:1](-[#6:6]:[#6:5])=[#6:2](-[#8:10]([H]))-[#6:3]=[#6:4]
[#6:4]=[#6:3]-[#6@:2]([H])(-[#8:10]([H]))[C@:1]([#8:11]([H]))([#6:6]:[#6:5])[#6](-[#8-])=O
[#8:11]([H])-[#6:1](-[#6:6]:[#6:5])=[#6:2](-[#8:10]([H]))-[#6:3]=[#6:4]

Rule bt0055-3469.4: 1-carboxy-2-unsubstituted Aromatic > Catechol derivative